Regulon: ZntR regulon
Organism: Sphingobium japonicum UT26S
Source: RegPrecise 3
Regulator type: Transcription factor
Regulation mode: activator
Size: 1 genes in 1 operons
Method: comparative genomics reconstruction; positions are relative to the first gene's start codon
Biological process: Zinc resistance
Effector: Zinc ion, (Zn2+)
Regulator family: MerR
Regulator locus tag: SJA_C1-05190
Regulog: ZntR - Sphingomonadales

Regulated operons:
Operon zntR
  Site: ACCCTGGACCATGGTCCAACCG at -41 (score 4.1)
  zntR (SJA_C1-05190): Zinc resistance ranscriptional regulator, MerR family
